Pathway figure: Conditional reprogramming (CR) culture system and the potential molecular mechanisms of CR
Paper: Conditional reprogramming: Modeling urological cancer and translation to clinics. Wei Liu, et al. Clin Transl Med. 2020 Jun;10(2):e95. PMC7403683, F1
Candidate Homo sapiens genes, from OCR of the figure and alias matching: HBEGF, CTNNB1, RHO, GAB2, PDK1, MTOR, CD44, MCM4, DAPK1
Candidate Mus musculus genes, from OCR of the figure and alias matching: Hbegf, Ctnnb1, Rho, Gab2, Stat6, Smad2, Smad3, Pdk1, Mtor, Myc, Cd44, Mcm4, Dapk1

Caption: The conditional reprogramming (CR) culture system and the potential molecular mechanisms of CR. A, The CR co‐cultures patient‐derived primary normal or tumor cells with irradiated Swiss‐3T3‐J2 mouse fibroblasts (served as feeder cells) in the medium containing F medium (FM)/conditioned medium (CM), Y‐27632 (Rho‐associated kinase [ROCK] inhibitor), and optional components (ie, collagen solution, poly‐l‐ornithine solution, B‐27, R‐spondin‐1, N‐2 supplement, etc; the optional components are adjusted to specific cultures). The J2 feeder cells can produce diffusible factors (eg, murine hepatocyte growth factor [mHGF] and heparin‐binding epidermal growth factor [HBEGF]) and extracellular matrix (eg, collagen, laminin, glycoproteins, interstitial procollagens, etc) which may promote the proliferation, growth, and attachment of the cultured conditionally reprogrammed cells (CRCs)., B, Potential signaling pathways involved in the CR process. Under CR condition, β‐catenin is activated in a protein phosphatase 2A (PP2A)‐dependent manner (noncanonical β‐catenin pathway). The activated β‐catenin, upon nuclear translocation, stimulates an increase in transcripts such as Axin2, CD44, and c‐Myc that are important for maintaining the adult stem‐like state of CRCs. Meanwhile, the mTOR signaling is activated in CRCs, which is found to significantly reduce Akt activity. Treated with ROCK inhibitor (Y‐27632), the TGF‐β/SMAD pathway and noncanonical NOTCH signaling can be blocked. As a result, the differentiation of CRCs is inhibited, whereas the stemness of them is maintained. Moreover, the J2 feeder cells could secrete diffusible factors such as mHGF and HBEGF that may activate MET, EGFR, and VEGFR signaling., Regarding protein expression, the cultured CRCs express an elevated level of hTERT, cell cycle‐related proteins (Cyclin A/E, MCM4, and PCDK1), and stem cell markers (p63, CD44, CD29, and CD49f), whereas they express inactivated pRB, p16INK4A, p21, and DAPK1., , As a result, the potential mechanisms of CR technology may rely on the interaction of these genes and signals to promote cell proliferation, inhibit apoptosis and differentiation, and maintain unlimited proliferative capacity, thereby allowing the culture of patient‐derived primary cells. It is noteworthy that the current exploration of CR mechanisms is very limited, and almost all are based on the scenario of normal epithelial cell culture. More in‐depth investigations are needed in the future.
